# PD318088
Type: chemical
Organism: Homo sapiens
Identifier: CID:10231331

Targets:
1. PD318088 (chemical) down-regulates MAP2K1 by chemical inhibition. Other
2. PD318088 (chemical) down-regulates MAP2K2 by chemical inhibition. Other
3. PD318088 (chemical) down-regulates MEK1/2 (protein family) by chemical inhibition. Other